Schematic diagram of mechanism of action of linaclotide‐mediated signaling pathway
Linaclotide activates guanylate cyclase‐C/cGMP/protein kinase‐II‐dependent trafficking of CFTR in the intestine. Md. Kaimul Ahsan, et al. Physiol Rep. 2017 Jun;5(11):e13299. PMC5471438, F8

Schematic diagram of mechanism of action of linaclotide‐mediated signaling pathway. Proposed mechanism of action of the guanylate cyclase‐C (GC‐C) agonist linaclotide, through activation of the GC‐C/cyclic guanosine‐3′,5′‐monophosphate (cGMP) pathway, stimulating fluid secretion in the intestinal lumen. (1) Linaclotide binds to and activates GC‐C, expressed on the apical surface of intestinal epithelial cells. (2) Activation of GC‐C results in hydrolysis of guanosine triphosphate (GTP) and increased production of intracellular cGMP. (3) Increased cGMP concentrations activate cGMP‐dependent protein kinase, type 2 (PKG‐II), leading to phosphorylation and activation of the cystic fibrosis transmembrane conductance regulator (CFTR) ion channel, stimulating the secretion of chloride (Cl−) and bicarbonate (HCO3−) ions in the lumen. (4) CFTR‐mediated secretion of Cl− and HCO3− ions is accompanied by the passive efflux of sodium (Na+) ions and water (H2O), following the electronegative osmotic gradient. Due to its minor role in linaclotide‐stimulated GC‐C/cGMP‐dependent fluid secretion, PKA cross‐activation is not shown.
